Capsule polysaccharide biosynthesis in Burkholderia mallei (strain ATCC 23344)

Class: Capsule biogenesis

Member: Phosphoheptose isomerase, gene gmhA (BMA2295), UniProt Q9AI36, EC 5.3.1.28
  2 D-sedoheptulose 7-phosphate = D-glycero-alpha-D-manno-heptose 7-phosphate + D-glycero-beta-D-manno-heptose 7-phosphate [RHEA:27489]
  Cofactors: Zn(2+)
  Location: Cytoplasm
  Function: Catalyzes the isomerization of sedoheptulose 7-phosphate in D-glycero-D-manno-heptose 7-phosphate.
Member: D-glycero-alpha-D-manno-heptose-1,7-bisphosphate 7-phosphatase, gene gmhB (BMA2293), UniProt Q9AI34, EC 3.1.3.83
  D-glycero-alpha-D-manno-heptose 1,7-bisphosphate + H2O = D-glycero-alpha-D-manno-heptose 1-phosphate + phosphate [RHEA:28522]
  Cofactors: Mg(2+), Zn(2+)
  Location: Cytoplasm
